MNXR156595: EX M00019

Reaction: (13Z)-octadecenoic acid (MNXM733574) [side 1] = (13Z)-octadecenoic acid (MNXM733574) [side 2]
Mass and charge balanced. Transport between compartments.
Compounds:
- (13Z)-octadecenoic acid (MNXM733574; chebi:82617), C18H34O2, charge 0, SMILES CCCC/C=C\CCCCCCCCCCCC(=O)O

The same reaction in each source database:
- BiGG EX_M00019_e (EX M00019): 13Z-Octadecenoic Acid [model boundary] = 13Z-Octadecenoic Acid [extracellular]
- BiGG HMR_0254 (HMR 0254): 13Z-Octadecenoic Acid [cytosol] = 13Z-Octadecenoic Acid [extracellular]
- VMH HMR_0254: (Z)-13-Octadecenoic acid [extracellular] => (Z)-13-Octadecenoic acid [cytosol]
- VMH HMR_9742: (Z)-13-Octadecenoic acid [lysosome] => (Z)-13-Octadecenoic acid [cytosol]
